Riboflavin biosynthesis in Brucella melitensis biotype 1 (strain ATCC 23456 / CCUG 17765 / NCTC 10094 / 16M)

Class: Cofactor biosynthesis

Sub-pathway: riboflavin from 2-hydroxy-3-oxobutyl phosphate and 5-amino-6-(D-ribitylamino)uracil
Step 1 of 2: 6,7-dimethyl-8-ribityllumazine synthase 1, gene ribH1 (BMEI1187), UniProt Q8YGH2, EC 2.5.1.78
  (2S)-2-hydroxy-3-oxobutyl phosphate + 5-amino-6-(D-ribitylamino)uracil = 6,7-dimethyl-8-(1-D-ribityl)lumazine + phosphate + 2 H2O + H(+) [RHEA:26152] PMID:17854827
  Function: Catalyzes the formation of 6,7-dimethyl-8-ribityllumazine by condensation of 5-amino-6-(D-ribitylamino)uracil with 3,4-dihydroxy-2-butanone 4-phosphate. This is the penultimate step in the biosynthesis of riboflavin.
Step 1 of 2: 6,7-dimethyl-8-ribityllumazine synthase 2, gene ribH2 (BMEII0589), UniProt P61712, EC 2.5.1.78
  (2S)-2-hydroxy-3-oxobutyl phosphate + 5-amino-6-(D-ribitylamino)uracil = 6,7-dimethyl-8-(1-D-ribityl)lumazine + phosphate + 2 H2O + H(+) [RHEA:26152]
  Function: Catalyzes the formation of 6,7-dimethyl-8-ribityllumazine by condensation of 5-amino-6-(D-ribitylamino)uracil with 3,4-dihydroxy-2-butanone 4-phosphate. This is the penultimate step in the biosynthesis of riboflavin (By similarity).
